indole-3-lactic acid
Mus musculus, Comparative Toxicogenomics Database, MeSH C024139

Effects on cell and tissue processes:
- [aristolochic acid I affects heterocycle metabolic process] which results in increased abundance of indole-3-lactic acid, in Serum (PMID 39098565)
- [Dextran Sulfate affects indole metabolic process] which results in decreased abundance of indole-3-lactic acid, in Plasma (PMID 37385329)
- [Doxorubicin affects indole metabolic process] which results in increased abundance of indole-3-lactic acid, in Heart (PMID 36100043)
- [2,3,7,8-tetrachlorodibenzofuran affects tryptophan metabolic process] which results in decreased abundance of indole-3-lactic acid, in Cecum (PMID 39140734)
